Organism: Homo sapiens
Source: CellChatDB complex, pathway

Members (4):
PROK1, PROK2, PROKR1, PROKR2

Category: PROK